# EmrAB-TolC multidrug efflux transport system
Organism: Escherichia coli K-12
Complex Portal accession: CPX-4268
Assembly: Heterodecamer

Responsible for the transport of xenobiotics, such as drugs, out of the cell, in particular from the periplasm. Single-component efflux transporters remove toxic compounds from the cytoplasm to the periplasmic space where tolC-dependent transporters expel them from the cell. Responsible for the extrusion of hydrophobic xenobiotics such as carbonyl cyanide m-chlorophenyl-hydrazone (CCCP) and steroid hormones. Member of the major facilitator superfamily (MFS).

Properties: The trimeric exit duct tolC is divided into a beta-barrel outer membrane channel and a periplasmic alpha-helical tunnel domain. The trimeric exit duct tolC is divided into a beta-barrel outer membrane channel and a periplasmic alpha-helical tunnel domain. A probable hexamer of emrA interacts with the tolC trimer to form an extended periplasmic canal.

Gene Ontology: periplasmic side of plasma membrane (GO:0098567); efflux pump complex (GO:1990281); xenobiotic detoxification by transmembrane export across the cell outer membrane (GO:0140330); xenobiotic transmembrane transporter activity (GO:0042910)

Components:
tolC (Outer membrane protein TolC, UniProt P02930), 3 copies
emrB (Multidrug export protein EmrB, UniProt P0AEJ0), 1 copy
emrA (Multidrug export protein EmrA, UniProt P27303), 6 copies

Evidence: biological system reconstruction evidence based on inference from background scientific knowledge used in manual assertion (ECO:0005547)